Pathway: AMP biosynthesis via de novo pathway
Organism: Helicobacter pylori (strain P12)

Class: Purine metabolism

Sub-pathway: AMP from IMP
Step 1 of 2: Adenylosuccinate synthetase, gene purA (HPP12_0254), UniProt B6JKI4, EC 6.3.4.4
  IMP + L-aspartate + GTP = N(6)-(1,2-dicarboxyethyl)-AMP + GDP + phosphate + 2 H(+) [RHEA:15753]
  Cofactors: Mg(2+)
  Location: Cytoplasm
  Function: Plays an important role in the de novo pathway of purine nucleotide biosynthesis. Catalyzes the first committed step in the biosynthesis of AMP from IMP.
  Evidence for the pathway: by sequence model
